# DERL1-SELENOS-VCP complex

Organism: Homo sapiens
Source: CORUM
Cell line: HEK293T cells, HeLa cells
Purification: coimmunoprecipitation
Reference: PMID 16186509

Subunits (3):
- DERL1 (derlin 1): Derlin-1
- SELENOS (selenoprotein S): Selenoprotein S
- VCP (valosin containing protein): Transitional endoplasmic reticulum ATPase

Synonyms: DERL1-VCP-VIMP complex
Functions: retrograde protein transport, ER to cytosol; ERAD pathway
